# TMA7
Organism: Homo sapiens
Identifier: Q9Y2S6
Protein name: Translation machinery-associated protein 7

Regulation collected from pathway and interaction resources:
- AR (Androgen receptor) regulates transcription of TMA7 [HTRIdb; PMID 20610535]

Intercellular roles and location: intracellular